Miconazole
organism not stated, Comparative Toxicogenomics Database, MeSH D008825

Miconazole results in decreased activity of protein:
- CYP17A1, CYP19A1 (PMID 31330226)

Interactions in context:
- Tacrolimus inhibits the reaction [Calcium inhibits the reaction [Miconazole results in increased activity of ADCY9 protein]] (PMID 30607468)
- APEX1 protein inhibits the reaction [Miconazole results in increased abundance of Superoxides] (PMID 22262564)
- APEX1 protein results in decreased susceptibility to Miconazole (PMID 22262564)
- [Miconazole results in decreased activity of CYP19A1 protein] which results in decreased chemical synthesis of Estrone (PMID 31330226)
- [Miconazole binds to and results in decreased activity of NR3C1 protein] which results in decreased expression of NR1I2 (PMID 21333771)
- Miconazole binds to and results in decreased activity of NR3C1 protein (PMID 21333771)

Effects on cell and tissue processes:
- [Miconazole results in decreased activity of CYP17A1 protein] which results in increased negative regulation of lyase activity, in Cell-Free System (PMID 31330226)
- [[Miconazole results in decreased activity of CYP17A1 protein] which results in increased negative regulation of lyase activity] which results in decreased chemical synthesis of Androstenedione, in Cell-Free System (PMID 31330226)
- [Miconazole results in decreased activity of CYP17A1 protein] which results in increased negative regulation of oxidoreductase activity, in Cell-Free System (PMID 31330226)
- [[Miconazole results in decreased activity of CYP17A1 protein] which results in increased negative regulation of oxidoreductase activity] which results in decreased chemical synthesis of 17-alpha-Hydroxyprogesterone, in Cell-Free System (PMID 31330226)
